G protein-coupled receptor 91 signaling in diabetic retinopathy and hypoxic retinal diseases.
G protein-coupled receptor 91 signaling in diabetic retinopathy and hypoxic retinal diseases. Jianyan Hu, et al. Vision Res. ;139:59-64. PMC5723215, F1

Working hypothesis of succinate-mediated GPR91 activation pathway in the retinal ganglion cells during the development of DR, ROP, and hypoxic retinal diseases ( adopted from doctoral dissertation of Jianyan Hu, School of Medicine, Shanghai Jiaotong University )

Automatic matches of the figure's words to Homo sapiens gene names (unchecked): MAPK1, MAPK3, EBP, MAPK14, MAPK10, MAPK8, FOS, FOSL1, MAPK13, VEGFC, FOSB, VEGFB, MAPK9, FOSL2, JUND, MAPK12, MAPK11, VEGFA, PGF, JUN, VEGFD, JUNB
